A drug

## Properties
* Source: Artemisia princeps, Artemisia montana
* Component: Cineole, alpha-Thujone, Capric acid, Palmitic acid, Stearic acid, Caffetannin, 3,5-Dicaffeoylquinic acid, Vitamin, Arachinic acid, Catalase, Peroxidase, Adenine, Acetylcholine, Choline, beta-Thujone

## Efficacy
* Hemostatic

The drug described above: Artemisia leaf (JP18)
KEGG drug D06894
Also called: Artemisiae folium; Gaiyo

## Classification
* Therapeutic category of drugs in Japan > 5  Crude drugs and Chinese medicine formulations > 51  Crude drugs > 510  Crude drugs > 5100  Crude drugs
* Risk category of Japanese OTC drugs > Third-class OTC drugs > Crude drugs > Artemisiae folium
* Traditional Chinese Medicine in Japan > Crude drugs > Drugs for blood > Drugs for replenishing blood
* Traditional Chinese Medicine in Japan > Crude drugs > Drugs for external use > Drugs for external use
* Crude drugs > Dicot plants: asterids > Asteraceae (daisy family)
* Drugs listed in the Japanese Pharmacopoeia > Crude drugs

## Comment
* Asteraceae (daisy family) Artemisia leaf (dried)
* Therapeutic category: 5100
* Product: D06894<JP>

## Cross-references
* PubChem: 51091236
